Pathway: glycine biosynthesis
Organism: Yersinia pestis bv. Antiqua (strain Antiqua)

Class: Amino-acid biosynthesis

Sub-pathway: glycine from L-serine
Step 1 of 1: Serine hydroxymethyltransferase, gene glyA (YPA_2347), UniProt Q1C5G0, EC 2.1.2.1
  (6R)-5,10-methylene-5,6,7,8-tetrahydrofolate + glycine + H2O = (6S)-5,6,7,8-tetrahydrofolate + L-serine [RHEA:15481]
  Cofactors: pyridoxal 5'-phosphate
  Location: Cytoplasm
  Evidence for the pathway: by sequence model
